# Lytic lesion
Organism: Homo sapiens
Source: DisGeNet, disease

Members (7):
- ANTXR2, IBSP, PTHLH, SPP1, TNF, TNFRSF11B, TNFSF11